RHEA:16601: aspartate ammonia-lyase

Enzyme classification: EC 4.3.1.1, aspartate ammonia-lyase
Equation: L-aspartate = fumarate + NH4(+)
Left side:
- L-aspartate [L-aspartate(1−)]: CHEBI:29991; formula C4H6NO4, charge -1; SMILES [NH3+][C@@H](CC(=O)[O-])C(=O)[O-]
Right side:
- fumarate [fumarate(2−)]: CHEBI:29806; formula C4H2O4, charge -2; SMILES O=C([O-])/C=C/C(=O)[O-]
- NH4(+) [ammonium]: CHEBI:28938; formula H4N, charge 1; SMILES [NH4+]
Reaction SMILES (left to right): [NH3+][C@@H](CC(=O)[O-])C(=O)[O-]>>O=C([O-])/C=C/C(=O)[O-].[H][N+]([H])([H])[H]
Status: approved, chemically balanced.
Gene Ontology function: GO:0008797 aspartate ammonia-lyase activity
Cross-references: EcoCyc ASPARTASE-RXN; MetaCyc ASPARTASE-RXN; KEGG R00490

Enzymes curated in Swiss-Prot (14 proteins, 14 organisms):
- Bacillus sp: aspB, Aspartate ammonia-lyase (Q9LCC6; experimental; PMID:10334861, PMID:10712618, PMID:18844200, PMID:19490103)
- Escherichia coli (strain K12): aspA, Aspartate ammonia-lyase (P0AC38; experimental; PMID:1897995, PMID:2853974, PMID:33012071, PMID:4584395, PMID:8047016, PMID:8119980)
- Pseudomonas aeruginosa (strain ATCC 15692 / DSM 22644 / CIP 104116 / JCM 14847 / LMG 12228 / 1C / PRS 101 / PAO1): aspA, Aspartate ammonia-lyase (Q9HTD7; experimental; PMID:27988856)
- Pseudomonas fluorescens: aspA, Aspartate ammonia-lyase (P07346; experimental; PMID:6438071)
- Bacillus subtilis (strain 168): ansB, Aspartate ammonia-lyase (P26899; by similarity)
- Corynebacterium glutamicum (strain ATCC 13032 / DSM 20300 / JCM 1318 / BCRC 11384 / CCUG 27702 / LMG 3730 / NBRC 12168 / NCIMB 10025 / NRRL B-2784 / 534): aspA, Aspartate ammonia-lyase (Q59200; by similarity)
- Escherichia coli O157:H7: aspA, Aspartate ammonia-lyase (Q8XDS0; by similarity)
- Escherichia coli O6:H1 (strain CFT073 / ATCC 700928 / UPEC): aspA, Aspartate ammonia-lyase (P0AC39; by similarity)
- Haemophilus influenzae (strain ATCC 51907 / DSM 11121 / KW20 / Rd): aspA, Aspartate ammonia-lyase (P44324; by similarity)
- Helicobacter pylori (strain ATCC 700392 / 26695) (Campylobacter pylori): aspA, Aspartate ammonia-lyase (P56149; by similarity)
- Helicobacter pylori (strain J99 / ATCC 700824) (Campylobacter pylori J99): aspA, Aspartate ammonia-lyase (Q9ZLI5; by similarity)
- Pseudomonas alvandae (Pseudomonas canavaninivorans): JFQ02_04125, Aspartate ammonia-lyase (P0DXC8; physiological direction left-to-right; curator inference; PMID:36320885)
- Serratia marcescens: aspA, Aspartate ammonia-lyase (P33109; by similarity)
- Shigella flexneri: aspA, Aspartate ammonia-lyase (P0AC40; by similarity)

Literature: PMID:4584395, PMID:2853974, PMID:1897995
